Reaction: 1,2-Diacyl-sn-glycerol (1-hexadecanoyl,2-(9Z)-octadecenoyl, 16:0/18:1(9Z)) (MNXM145574) + 1-(11Z)-octadecenoyl,2-(11Z)-octadecenoyl-sn-glycerol 3-phosphate (MNXM145833) = Triacylglycerol (16:0/18:1(9Z)/18:1(11Z)) (MNXM728757) + 1-octadec-11-enoyl-sn-glycerol 3-phosphate (MNXM732146)
Not balanced or not checked.
Compounds:
- 1,2-Diacyl-sn-glycerol (1-hexadecanoyl,2-(9Z)-octadecenoyl, 16:0/18:1(9Z)) (MNXM145574; biggM:12dgr1601819Z)
- 1-(11Z)-octadecenoyl,2-(11Z)-octadecenoyl-sn-glycerol 3-phosphate (MNXM145833; biggM:pa18111Z18111Z)
- Triacylglycerol (16:0/18:1(9Z)/18:1(11Z)) (MNXM728757; seedM:cpd30571)
- 1-octadec-11-enoyl-sn-glycerol 3-phosphate (MNXM732146; seedM:cpd15328)

The same reaction in each source database:
- ModelSEED: 1,2-Diacyl-sn-glycerol (1-hexadecanoyl,2-(9Z)-octadecenoyl, 16:0/18:1(9Z)) + 1-(11Z)-octadecenoyl,2-(11Z)-octadecenoyl-sn-glycerol 3-phosphate = 1-octadec-11-enoyl-sn-glycerol 3-phosphate + Triacylglycerol (16:0/18:1(9Z)/18:1(11Z))

Names: phospholipid: diacylglycerol acyltransferase (18:1(11Z)); R_PLDAGAT1601819Z18111Z2

Source identifiers: ModelSEED rxn35033
MetaNetX MNXR180792
